PMID:30216112 Mir351 mouse
Organism: Mus musculus
Type: Gene Ontology causal activity model
Gene products: Cdk2, Cdk4, Cdk6, Lactb, Mir351, Myf5, Myf6, Myhas, Myhc, Myod1, Myog

Activities:
1. activity of Mir351 [direct assay: PMID 30216112]
   part of: myoblast differentiation [PMID 30216112]

2. activity of Mir351 [direct assay: PMID 30216112]
   part of: myoblast proliferation [PMID 30216112]

3. activity of Mir351 [direct assay: PMID 30216112]
   part of: muscle cell development [PMID 30216112]

4. activity of Mir351 [direct assay: PMID 30216112]
   part of: gene expression (input Lactb; input Cdk2; input Cdk4; input Cdk6; input Myod1; input Myog; input Myf5; input Myf6; input Myhc) [PMID 30216112]

5. activity of Myhas [direct assay: PMID 30216112]
   part of: gene expression (input Mir351) [PMID 30216112]

6. activity of Mir351 [direct assay: PMID 30216112]
   part of: myotube cell development [PMID 30216112]

7. activity of Mir351 [direct assay: PMID 30216112]
   part of: mitochondrion organization [PMID 30216112]

8. activity of Mir351 [direct assay: PMID 30216112]
   part of: miRNA-mediated post-transcriptional gene silencing (input Lactb) [PMID 30216112]
Other statements:
- Cdk2
- Cdk4
- Cdk6
- Lactb
- Mir351
- Myf5
- Myf6
- Myhc
- Myod1
- Myog
- gene expression
- miRNA-mediated post-transcriptional gene silencing
- mitochondrion organization
- molecular_function
- muscle cell development
- myoblast differentiation
- myoblast proliferation
- myotube cell development